Pathway: ADP-L-glycero-beta-D-manno-heptose biosynthesis
Organism: Haemophilus influenzae (strain PittGG)

Class: Nucleotide-sugar biosynthesis

Sub-pathway: ADP-L-glycero-beta-D-manno-heptose from D-glycero-beta-D-manno-heptose 7-phosphate
Step 1 of 4: Bifunctional protein HldE, gene hldE (CGSHiGG_00330), UniProt A5UEH8, EC 2.7.1.167, 2.7.7.70
  D-glycero-beta-D-manno-heptose 7-phosphate + ATP = D-glycero-beta-D-manno-heptose 1,7-bisphosphate + ADP + H(+) [RHEA:27473]
  D-glycero-beta-D-manno-heptose 1-phosphate + ATP + H(+) = ADP-D-glycero-beta-D-manno-heptose + diphosphate [RHEA:27465]
  Function: Catalyzes the phosphorylation of D-glycero-D-manno-heptose 7-phosphate at the C-1 position to selectively form D-glycero-beta-D-manno-heptose-1,7-bisphosphate.
  Function: Catalyzes the ADP transfer from ATP to D-glycero-beta-D-manno-heptose 1-phosphate, yielding ADP-D-glycero-beta-D-manno-heptose.
  Evidence for the pathway: by sequence model
Step 3 of 4: Bifunctional protein HldE, gene hldE (CGSHiGG_00330), UniProt A5UEH8, EC 2.7.1.167, 2.7.7.70
  D-glycero-beta-D-manno-heptose 7-phosphate + ATP = D-glycero-beta-D-manno-heptose 1,7-bisphosphate + ADP + H(+) [RHEA:27473]
  D-glycero-beta-D-manno-heptose 1-phosphate + ATP + H(+) = ADP-D-glycero-beta-D-manno-heptose + diphosphate [RHEA:27465]
  Function: Catalyzes the phosphorylation of D-glycero-D-manno-heptose 7-phosphate at the C-1 position to selectively form D-glycero-beta-D-manno-heptose-1,7-bisphosphate.
  Function: Catalyzes the ADP transfer from ATP to D-glycero-beta-D-manno-heptose 1-phosphate, yielding ADP-D-glycero-beta-D-manno-heptose.
  Evidence for the pathway: by sequence model
Step 4 of 4: ADP-L-glycero-D-manno-heptose-6-epimerase, gene hldD (CGSHiGG_09225), UniProt A5UIN9, EC 5.1.3.20
  ADP-D-glycero-beta-D-manno-heptose = ADP-L-glycero-beta-D-manno-heptose [RHEA:17577]
  Cofactors: NADP(+)
  Function: Catalyzes the interconversion between ADP-D-glycero-beta-D-manno-heptose and ADP-L-glycero-beta-D-manno-heptose via an epimerization at carbon 6 of the heptose.
  Evidence for the pathway: by sequence model
